Reaction pattern (SMIRKS) and its reactant and product patterns
[#8:15]-[#6:14](=[O:16])-[c:6]1[c:7][c:8][c:9][c:10]2[c:11][c:12][c:13][c:1](-[#6](-[#8])=O)[c:5]12
[#8:15]-[#6:14](=[O:16])-[c:6]1[c:7][c:8][c:9][c:10]2[c:11][c:12][c:13][c:1][c:5]12

Rule Aromatic dicarboxylate > Aromatic carboxylate + CO2: [#8:15]-[#6:14](=[O:16])-[c:6]1[c:7][c:8][c:9][c:10]2[c:11][c:12][c:13][c:1](-[#6](-[#8])=O)[c:5]12>>[#8:15]-[#6:14](=[O:16])-[c:6]1[c:7][c:8][c:9][c:10]2[c:11][c:12][c:13][c:1][c:5]12